Receptor tyrosine kinase trafficking may affect signal transduction
FUNCTIONAL DEREGULATION OF KIT: LINK TO MAST CELL PROLIFERATIVE DISEASES AND OTHER NEOPLASMS. Glenn Cruse, et al. Immunol Allergy Clin North Am. ;34(2):219-237. PMC3994404, F3

Receptor tyrosine kinase trafficking may affect signal transduction. Trafficking of receptor tyrosine kinases (RTKs), such as KIT, may regulate signal transduction pathways by binding to adaptor proteins specific to endosomal compartments and altering the type of signaling complexes recruited. Initiation of RTK signaling triggers recruitment to lipid rafts where interactions with plasma membrane anchored signaling molecules is facilitated. In particular, lipid rafts may be critical for signaling through the Src family kinases, PI3K and PLCγ1. Internalization of RTKs can induce the activation of additional signaling pathways by recruitment of adaptor proteins such as adaptor protein, phosphotyrosine interaction, PH domain and leucine zipper containing 1 (APPL1) in very early endosomes, which can bind AKT and direct signaling through GSK3β. As the early endosome matures it becomes positive for PtdIns(3)P which recruits the early early endosomal antigen 1 (EEA1) protein. At this point, the early endosome may sort receptors for recycling back to the plasma membrane. Receptors that are not recycled remain in the endosome as it matures to a late endosome and control switches from Rab5 to Rab7. Signaling still occurs within the limiting membrane of late endosomes where adaptor protein complexes of p14, p18 and MP1, which are specific to the late endosomal compartments, may promote unique signaling to the MAPK pathway. The localization of late endosomes may also promote signal transduction to the nucleus because their close proximity to the centrosome allows weak signals to travel shorter distances and reach the nucleus. Eventually, receptors passage into intraluminal vesicles of multi-vesicular bodies and lysosomes, which results in cessation of signaling and receptor degradation. The schematic is an oversimplification, as multiple signaling pathways may well occur at all stages of receptor trafficking, but enrichment of particular adaptor proteins may promote a particular pathway by facilitating specific interactions. Activating mutations in RTKS favor their intracellular localization and trigger signaling from intracellular compartments in the absence of ligand. Further studies are needed to determine how the constitutively active RTKs traffic and signal in cells. Normal RTKs are depicted in green and mutated RTKs in red.
